Organism: Pseudomonas aeruginosa PAO1
Location: Unknown
General function: transport
Specific function: molybdenum ion binding, transporter activity, ATP binding, hydrolase activity, acting on acid anhydrides, catalyzing transmembrane movement of substances

Gene Ontology
Component: ATP-binding cassette (ABC) transporter complex
Function: molybdenum ion binding; transporter activity; ATP binding; hydrolase activity, acting on acid anhydrides, catalyzing transmembrane movement of substances
Process: transport

Protein: probable molybdopterin-binding protein (PA3441); also called ssuF